MNXR144681: Phosphlipase A (phosphatidylethanolamine)

Reaction: 36 hexadecanoate + 2 tetradecanoate + 50 octadecenoate + 5 tetradecenoic acid + 7 hexadecenoate + 100 acyl-glycerophosphoethanolamine = 100 Phosphatidylethanolamine (ecoli) + 100 H2O
Not balanced or not checked.

The same reaction in each source database:
- ModelSEED rxn10081 (Phosphlipase A (phosphatidylethanolamine); PLIPA2): H2O + Phosphatidylethanolamine (Ecoli) = H+ + 0.36 Palmitate + 0.02 Myristic acid + 0.07 hexadecenoate + 0.5 octadecenoate + 0.05 tetradecenoate + acyl-glycerophosphoethanolamine
